Pathway: malonyl-CoA biosynthesis
Organism: Aliarcobacter butzleri (strain RM4018) (Arcobacter butzleri)

Class: Lipid metabolism

Sub-pathway: malonyl-CoA from acetyl-CoA
Step 1 of 1: Acetyl-coenzyme A carboxylase carboxyl transferase subunit alpha, gene accA (Abu_2055), UniProt A8EWE9, EC 2.1.3.15
  N(6)-carboxybiotinyl-L-lysyl-[protein] + acetyl-CoA = N(6)-biotinyl-L-lysyl-[protein] + malonyl-CoA [RHEA:54728]
  Location: Cytoplasm
  Evidence for the pathway: by sequence model
